TrkA/NGF/NRP1/GIPC1 targeting for pain treatment
Reinvigorating drug development around NGF signaling for pain. Andi Wangzhou, et al. J Clin Invest. 2025 Feb 17;135(4). PMC11827889, F1

The findings of Peach et al. demonstrate that interfering with the TrkA/NGF/NRP1 protein complex, or with GIPC1-mediated assembly and/or trafficking of this complex influences NGF-driven pain. Because many of the genes involved in this signaling pathway are ubiquitously expressed, developing safe therapeutics for this pathway remains a challenge. Previous strategies such as tanezumab blocks NGF actions everywhere and have had safety issues. Similarly, targeting NRP1, GIPC1, NGF, and p75 to some extent, would also have an effect in all tissues expressed. Notably, the TrkA/NGF/NRP1 protein complex can impart specificity because the intersection of the expression and function of these proteins is relatively specific for DRG neurons and their axons, which innervate peripheral tissues

Automatic matches of the figure's words to Homo sapiens gene names (unchecked): NGF, AN, NRP1, GIPC1
